Organism: Legionella pneumophila (strain Paris)

Sub-pathway: (R)-lactate from methylglyoxal
Step 2 of 2: Hydroxyacylglutathione hydrolase, gene gloB (lpp1258), UniProt Q5X5R2, EC 3.1.2.6
  an S-(2-hydroxyacyl)glutathione + H2O = a 2-hydroxy carboxylate + glutathione + H(+) [RHEA:21864]
  Cofactors: Zn(2+)
  Function: Thiolesterase that catalyzes the hydrolysis of S-D-lactoyl-glutathione to form glutathione and D-lactic acid.
  Evidence for the pathway: by sequence model

Pathway: methylglyoxal degradation (secondary metabolite metabolism) in Legionella pneumophila (strain Paris).
